# fatty acyl-AMP

SwissLipids class SLM:000782293.
Parent class: Fatty acyls and derivatives
Formula: C11H12N5O8PR
SMILES: Nc1ncnc2n(cnc12)[C@@H]1O[C@H](COP([O-])(=O)OC([*])=O)[C@@H](O)[C@H]1O
ChEBI: CHEBI:83622
Lipid structures in the class: 1